S-(N,N-diethylaminoethyl) isobutyl methylphosphothiolate
Macaca fascicularis, Comparative Toxicogenomics Database, MeSH C451779

S-(N,N-diethylaminoethyl) isobutyl methylphosphothiolate results in decreased activity of protein:
- ACHE (PMID 18555982)
- BCHE (PMID 30218682)

Interactions in context:
- [asoxime chloride analog co-treated with Atropine co-treated with pro-diazepam analog] inhibits the reaction [S-(N,N-diethylaminoethyl) isobutyl methylphosphothiolate results in decreased activity of ACHE protein] (PMID 30218682)
- asoxime chloride inhibits the reaction [S-(N,N-diethylaminoethyl) isobutyl methylphosphothiolate results in decreased activity of ACHE protein] (PMID 18555982)
- HLo 7 inhibits the reaction [S-(N,N-diethylaminoethyl) isobutyl methylphosphothiolate results in decreased activity of ACHE protein] (PMID 18555982)
- N,N'-monomethylenebis(pyridiniumaldoxime) inhibits the reaction [S-(N,N-diethylaminoethyl) isobutyl methylphosphothiolate results in decreased activity of ACHE protein] (PMID 18555982, 20888357)
- Pralidoxime Compounds inhibits the reaction [S-(N,N-diethylaminoethyl) isobutyl methylphosphothiolate results in decreased activity of ACHE protein] (PMID 18555982)
- [asoxime chloride analog co-treated with Atropine co-treated with pro-diazepam analog] inhibits the reaction [S-(N,N-diethylaminoethyl) isobutyl methylphosphothiolate results in decreased activity of BCHE protein] (PMID 30218682)

Effects on cell and tissue processes:
- S-(N,N-diethylaminoethyl) isobutyl methylphosphothiolate affects glucose homeostasis, in Blood (PMID 30218682)
- S-(N,N-diethylaminoethyl) isobutyl methylphosphothiolate results in increased glycerol biosynthetic process, in Blood (PMID 30218682)
- S-(N,N-diethylaminoethyl) isobutyl methylphosphothiolate results in increased lactate biosynthetic process, in Blood (PMID 30218682)
- S-(N,N-diethylaminoethyl) isobutyl methylphosphothiolate affects regulation of heart rate, in Heart (PMID 30218682)
- S-(N,N-diethylaminoethyl) isobutyl methylphosphothiolate results in increased triglyceride biosynthetic process, in Blood (PMID 30218682)
